Schematic representation of experimental design
Cross-disease analysis of Alzheimer’s disease and type-2 Diabetes highlights the role of autophagy in the pathophysiology of two highly comorbid diseases. Laura Caberlotto, et al. Sci Rep. 2019;9:3965. PMC6408545, F1

Schematic representation of experimental design. The transcriptional signature associated to AD or T2DM was extracted from transcriptomic data of post-mortem cerebral cortices of AD or T2DM affected individuals as compared to controls. Network analysis was then performed with the reference protein-protein interaction (PPI) network derived from Biogrid data. The functionality analysis of the networks was then performed by testing over-represented Gene Ontology biological process terms and pathways. The relevance of autophagy, the most significant pathway identified by network analysis, was further validated in two animal models of AD.
